MNXR132004: reaction in the MetaNetX namespace

Reaction: XIAP (MNXM162870) + Caspase-9 (MNXM162940) = Caspase-9-XIAP complex (MNXM163770)
Not balanced or not checked.
Compounds:
- XIAP (MNXM162870; sabiorkM:28792)
- Caspase-9 (MNXM162940; sabiorkM:28787)
- Caspase-9-XIAP complex (MNXM163770; sabiorkM:28791)

The same reaction in each source database:
- SABIO-RK 13389: Caspase-9 + XIAP = Caspase-9-XIAP complex
